Candidate Homo sapiens genes, from OCR of the figure and alias matching: PTEN, PIK3R1, PIK3R5, PIK3R4, PIK3CA, IRS4, NF1, TSC2, TSC1, RHEB, DEPTOR, FKBP3, MTOR, ULK1

Caption: Activation of the Ras/Raf/MEK/ERK and Ras/PI3K/PTEN/Akt/mTOR pathways can occur by upstream mutations in growth factor receptors or by mutations in upstream kinases and coupling molecules. In addition, intrinsic members of the two pathways are frequently mutated in human cancer. Genes in the Ras/Raf/MEK/ERK and Ras/PI3K/PTEN/Akt/mTOR pathways that have activating mutations detected in human cancer and proliferative diseases are indicated in red ovals. Four mutations have been detected in the RHEB gene in 903 samples present in the Sanger Institute COSMIC database. Four mutations have been observed in the p70S6K gene (RBS6KB1) out of 1047 samples examined (Sanger Institute COSMIC database. Also loss of tumor suppressor genes such as PTEN, PP2A, NF1 DUSP5, TSC1, TSC2 can contribute to activation of certain pathways. These are indicated in black octagons if they are phosphatases or black squares if they are coupling molecules. Other kinases not frequently mutated in human cancer are indicated in green symbols. PIP2 and PIP3 are indicated in yellow ovals. The 4E-BP1and eIF-4E proteins are indicated in purple ovals. mTORC1 phosphorylates the unc-51-like kinase 1 (ULK1) which results in the suppression of autophagy. ULK1 is indicated in a black oval. The mTORC1 inhibitor prevents phosphorylation of ULK1 and autophagy can occur. Red arrows indicate activating events in pathways. Black arrows indicate inactivating events in pathway. Activating phosphorylation events are depicted in red circles with Ps with a black outlined circle. Inactivating phosphorylation events are depicted in black circles with Ps with a red outlined circle.
Paper: Mutations and Deregulation of Ras/Raf/MEK/ERK and PI3K/PTEN/Akt/mTOR Cascades Which Alter Therapy Response. James A. McCubrey, et al. Oncotarget. 2012 Sep;3(9):954-987. PMC3660063, Figure 1
Pathway figure: Mutations and Deregulation of Ras/Raf/MEK/ERK and PI3K/PTEN/Akt/mTOR Cascades Which Alter Therapy Response
